Relations of Homo sapiens MTSS1 in PhosphoSitePlus, through Pathway Commons

MTSS1 has its phosphorylation controlled by CSNK1D [PMID 24318128].